MNXR194973: glycine hydroxymethyltransferase

Reaction: PvSHMT (MNXM1137322) + L-serine (MNXM737787) = Enzyme-ligand complex (MNXM162296)
Not balanced or not checked.
EC numbers: 2.1.2.1 (glycine hydroxymethyltransferase)

The same reaction in each source database:
- SABIO-RK 15541: L-Serine + PvSHMT = Enzyme-ligand complex
